Equation: protoaphin aglucone = xanthoaphin + H2O
Left side:
- protoaphin aglucone [protoaphin aglucone(1−)]: CHEBI:77643; formula C30H27O11, charge -1; SMILES C[C@H]1O[C@H](C)[C@@H](O)C2=C1C(=O)c1c(O)cc([O-])c(-c3c4c(c(O)c5c(O)cc(O)cc35)[C@@H](C)O[C@H](C)[C@H]4O)c1C2=O
Right side:
- xanthoaphin [xanthoaphin(1−)]: CHEBI:77712; formula C30H25O10, charge -1; SMILES C[C@H]1O[C@H](C)[C@H]2O[C@@]3(O)CC(=O)c4c(O)c5c6c7c8c9c(c([O-])c1c2c9c3c47)C(=O)C[C@]8(O)O[C@@H]6[C@@H](C)O[C@@H]5C
- H2O [water]: CHEBI:15377; formula H2O, charge 0; SMILES O
Reaction SMILES (left to right): C[C@H]1O[C@H](C)[C@@H](O)C2=C1C(=O)C1=C(O)C=C([O-])C(/C3=C4C(=C(/O)C5=C(O)C=C(O)C=C53)/[C@@H](C)O[C@H](C)[C@H]/4O)=C1C2=O>>[H][C@]12O[C@@]3(O)CC(=O)C4=C5\C/3=C3/C6=C7\C5=C5C(=C/4O)/[C@@H](C)O[C@H](C)[C@@]/5([H])O[C@@]7(O)CC(=O)/C6=C(\[O-])C(=C31)[C@@H](C)O[C@@H]2C.[H]O[H]
Status: approved, chemically balanced.

Enzyme classification: EC 4.2.1.73, protoaphin-aglucone dehydratase (cyclizing)
Gene Ontology function: GO:0047452 protoaphin-aglucone dehydratase (cyclizing) activity
Cross-references: MetaCyc 4.2.1.73-RXN; KEGG R03742
Comment: Published in: Cameron, D.W., Sawyer, W.H. and Trikojus, V.M. Colouring matters of the Aphidoidea. XLII. Purification and properties of the cyclising enzyme [Protoaphin dehydratase (cyclising)] concerned with pigment transformation in the wooly aphid Eriosoma lanigerum Hausmann (Hemiptera: Insecta). Aust. J. Biol. Sci. 30 (1977) 173–181.
Rhea entry RHEA:23876.
